Relations of Homo sapiens LAX1 in Comparative Toxicogenomics Database, through Pathway Commons
Gene-to-gene relations here were derived automatically, often by joining two papers through a shared chemical. They need not mean that one gene acts on the other.

LAX1 is affected by CGP 52608 [PMID 28238834]; Resveratrol [PMID 23557933]; aflatoxin B1 [PMID 27153756]; benzo[a]pyrene [PMID 27901495, 30453624]; crocidolite asbestos [PMID 17331233]; dieldrin [PMID 31068361]; nickel atom [PMID 24768652, 25583101]; sodium arsenite [PMID 34032870].
LAX1 is in a complex with RORA.